MNXR96872: Coprogen unloaded secretion

Reaction: PMF [side 1] + desferricoprogen [side 2] = PMF [side 2] + desferricoprogen [side 1]
Mass and charge balanced. Transport between compartments.
Compounds:
- PMF (MNXM01; mnx:PMF), H, charge 1, SMILES [H+]
- desferricoprogen (MNXM1107862; chebi:83125), C35H56N6O13, charge 0, SMILES CC(=O)N[C@@H](CCCN(O)C(=O)/C=C(\C)CCO)C(=O)OCC/C(C)=C/C(=O)N(O)CCC[C@@H]1NC(=O)[C@H](CCCN(O)C(=O)/C=C(\C)CCO)NC1=O

The same reaction in each source database:
- BiGG CPGNUtpp (Coprogen unloaded secretion): H+ [cytosol] + Coprogen unloaded (no Fe(III)) [periplasm] = Coprogen unloaded (no Fe(III)) [cytosol] + H+ [periplasm]
- ModelSEED rxn08252 (coprogen unloaded secretion; CPGNUtpp): H+ [outside] + coprogen unloaded (no Fe(III)) [inside] = H+ [inside] + coprogen unloaded (no Fe(III)) [outside]
